Glycochenodeoxycholic Acid
Mus musculus, Comparative Toxicogenomics Database, MeSH D005999

Glycochenodeoxycholic Acid results in increased cleavage of protein:
- Casp3, Casp8, Parp1 (PMID 25125499)

Glycochenodeoxycholic Acid results in increased expression of protein:
- Cflar (PMID 25125499)

Interactions in context:
- lysophosphatidylethanolamine analog inhibits the reaction [Glycochenodeoxycholic Acid results in increased cleavage of CASP3 protein] (PMID 25125499)
- Glycochenodeoxycholic Acid promotes the reaction [lysophosphatidylethanolamine analog results in increased expression of CFLAR protein] (PMID 25125499)
- lysophosphatidylethanolamine analog promotes the reaction [Glycochenodeoxycholic Acid results in increased expression of CFLAR protein] (PMID 25125499)
- HSD11B1 gene mutant form results in decreased abundance of Glycochenodeoxycholic Acid (PMID 25061560)
- Glycochenodeoxycholic Acid results in decreased expression of and results in increased degradation of MCL1 protein (PMID 25125499)
- lysophosphatidylethanolamine analog inhibits the reaction [Glycochenodeoxycholic Acid results in decreased expression of and results in increased degradation of MCL1 protein] (PMID 25125499)

Effects on cell and tissue processes:
- [1-Naphthylisothiocyanate affects bile acid metabolic process] which results in decreased abundance of Glycochenodeoxycholic Acid, in Bile (PMID 37348807)
- [1-Naphthylisothiocyanate affects bile acid metabolic process] which results in increased abundance of Glycochenodeoxycholic Acid, in Plasma (PMID 37348807)
- [Methamphetamine results in decreased regulation of bile acid metabolic process] which results in decreased abundance of Glycochenodeoxycholic Acid, in Cecum (PMID 35688268)
- obeticholic acid inhibits the reaction [[Methamphetamine results in decreased regulation of bile acid metabolic process] which results in decreased abundance of Glycochenodeoxycholic Acid], in Cecum (PMID 35688268)
- [obeticholic acid results in decreased regulation of bile acid metabolic process] which results in increased abundance of Glycochenodeoxycholic Acid, in Cecum (PMID 35688268)
